Operon: tesB
Organism: Escherichia coli K-12 MG1655
Source: RegulonDB 14.5
Location: 474301-475161, reverse strand
Promoter sequences: the transcription start is the capital letter

Genes in order:
1. tesB (b0452): acyl-CoA thioesterase II

Transcription units:
- tesB, from promoter tesBp, start -40 from tesB, sequence cccgtaattcagaccattgcacccatcggaccagtagcaaatttgcgttatactcaactcActttggcttgctgcggcagc. Weak evidence.
